MNXR170994: reaction in the MetaNetX namespace

Reaction: 2-deoxy-D-ribose 5-phosphate (MNXM732594) + a pyrimidine nucleobase (MNXM79941) = a pyrimidine 2'-deoxyribonucleoside 5'-phosphate (MNXM742875) + H2O (WATER)
Mass and charge balanced.
Compounds:
- 2-deoxy-D-ribose 5-phosphate (MNXM732594; chebi:62877), C5H9O7P, charge -2, SMILES O=P([O-])([O-])OC[C@H]1OC(O)C[C@@H]1O
- a pyrimidine nucleobase (MNXM79941; chebi:26432), C4HN2*4, charge 0, SMILES [*]C1=NC(=[*])NC([*])=C1[*]
- a pyrimidine 2'-deoxyribonucleoside 5'-phosphate (MNXM742875; chebi:142209), C9H8N2O6P*4, charge -2, SMILES [*]C1=NC(=[*])N([C@H]2C[C@H](O)[C@@H](COP(=O)([O-])[O-])O2)C([*])=C1[*]
- H2O (WATER; mnx:WATER), H2O, charge 0, SMILES [H]O[H]

The same reaction in each source database:
- Rhea 57852: a pyrimidine 2'-deoxyribonucleoside 5'-phosphate + H2O = a pyrimidine nucleobase + 2-deoxy-D-ribose 5-phosphate
